RHEA:32783: glycine betaine(out) + ATP + H2O = glycine betaine(in) + ADP + phosphate + H(+)

Left side:
- glycine betaine (outside): CHEBI:17750; formula C5H11NO2, charge 0; SMILES C[N+](C)(C)CC(=O)[O-]
- ATP [ATP(4−)]: CHEBI:30616; formula C10H12N5O13P3, charge -4; SMILES Nc1ncnc2c1ncn2[C@@H]1O[C@H](COP(=O)([O-])OP(=O)([O-])OP(=O)([O-])[O-])[C@@H](O)[C@H]1O
- H2O [water]: CHEBI:15377; formula H2O, charge 0; SMILES O
Right side:
- glycine betaine (inside): CHEBI:17750; formula C5H11NO2, charge 0; SMILES C[N+](C)(C)CC(=O)[O-]
- ADP [ADP(3−)]: CHEBI:456216; formula C10H12N5O10P2, charge -3; SMILES Nc1ncnc2c1ncn2[C@@H]1O[C@H](COP(=O)([O-])OP(=O)([O-])[O-])[C@@H](O)[C@H]1O
- phosphate [hydrogenphosphate]: CHEBI:43474; formula HO4P, charge -2; SMILES O=P([O-])([O-])O
- H(+) [hydron]: CHEBI:15378; formula H, charge 1; SMILES [H+]
Reaction SMILES (left to right): C[N+](C)(C)CC(=O)[O-].NC1=NC=NC2=C1N=CN2[C@@H]1O[C@H](COP(=O)([O-])OP(=O)([O-])OP(=O)([O-])[O-])[C@@H](O)[C@H]1O.[H]O[H]>>C[N+](C)(C)CC(=O)[O-].NC1=NC=NC2=C1N=CN2[C@@H]1O[C@H](COP(=O)([O-])OP(=O)([O-])[O-])[C@@H](O)[C@H]1O.O=P([O-])([O-])O.[H+]
Status: approved, transport across a membrane, chemically balanced.
Gene Ontology function: GO:0031459 ABC-type glycine betaine transporter activity
Cross-references: EcoCyc TRANS-RXN-283; MetaCyc TRANS-RXN-283

Enzymes curated in Swiss-Prot (1 proteins, 1 organisms):
- Escherichia coli (strain K12): yehX, Glycine betaine uptake system ATP-binding protein YehX (P33360; curator inference; PMID:26325238)

Literature: PMID:26325238
